MetaCyc pathway: peptidoglycan biosynthesis IV (Enterococcus faecium)

20 reactions in ModelSEED biochemistry, ordered through shared intermediates.

1. rxn00461 | Phosphoenolpyruvate:UDP-N-acetyl-D-glucosamine 1-carboxyvinyl-transferase | UDP-N-acetylglucosamine + Phosphoenolpyruvate <=> Phosphate + UDP-N-acetylglucosamine enolpyruvate | EC 2.5.1.7
2. rxn02285 | UDP-N-acetylmuramate:NADP+ oxidoreductase | NADPH + H+ + UDP-N-acetylglucosamine enolpyruvate => NADP + UDP-MurNAc | EC 1.1.1.158, 1.3.1.98; dG'0 -15.4 +/- 0.4 kcal/mol (eQuilibrator)
3. rxn02286 | UDP-N-acetylmuramate:L-alanine ligase (ADP-forming) | ATP + L-Alanine + UDP-MurNAc <=> ADP + Phosphate + H+ + UDP-N-acetylmuramoyl-L-alanine | EC 6.3.2.8; dG'0 -4.2 +/- 0.6 kcal/mol (eQuilibrator)
4. rxn02008 | UDP-N-acetylmuramoyl-L-alanine:D-glutamate ligase(ADP-forming) | ATP + D-Glutamate + UDP-N-acetylmuramoyl-L-alanine <=> ADP + Phosphate + H+ + UDP-N-acetylmuramoyl-L-alanyl-D-glutamate | EC 6.3.2.9
5. rxn02009 | UDP-N-acetylmuramoyl-L-alanyl-D-glutamate:L-lysine gamma-ligase (ADP-forming) | ATP + L-Lysine + UDP-N-acetylmuramoyl-L-alanyl-D-glutamate <=> ADP + Phosphate + H+ + UDP-N-acetylmuramoyl-L-alanyl-D-glutamyl-L-lysine | EC 6.3.2.7; dG'0 -4.3 +/- 0.6 kcal/mol (eQuilibrator)
6. rxn03140 | UDP-N-acetylmuramoyl-L-alanyl-D-glutamyl-L-lysine:alanyl-D-alanine ligase (ADP-forming) | ATP + Ala-Ala + UDP-N-acetylmuramoyl-L-alanyl-D-glutamyl-L-lysine <=> ADP + Phosphate + H+ + UDP-N-acetylmuramoyl-L-alanyl-D-glutamyl-L-lysyl-D-alanyl-D-alanine | EC 6.3.2.10
7. rxn21650 | RXN-11339.c | H2O + GlcNAc-(1->4)-MurNAc(oyl-L-Ala-gamma-D-iGln-L-Lys-D-Ala-D-Ala)-diphosphoundecaprenol => NH3 + GlcNAc-(1->4)-MurNAc(oyl-L-Ala-gamma-D-Glu-L-Lys-D-Ala-D-Ala)-diphosphoundecaprenol | dG'0 -5.4 +/- 0.6 kcal/mol (eQuilibrator)
8. rxn25276 | UDP-N-acetyl-D-glucosamine:N-acetyl-alpha-D-muramyl(oyl-L-Ala-gamma-D-Glu-L-Lys-D-Ala-D-Ala)-diphosphoundecaprenol beta-1,4-N-acetylglucosaminlytransferase | UDP-N-acetylglucosamine + N-acetylmuramoyl-L-alanyl-gamma-D-glutamyl-L-lysyl- D-alanyl-D-alanine-diphosphoundecaprenol <=> UDP + H+ + GlcNAc-(1->4)-MurNAc(oyl-L-Ala-gamma-D-Glu-L-Lys-D-Ala-D-Ala)-diphosphoundecaprenol | EC 2.4.1.227
9. rxn21653 | RXN-11342.c | ATP + D-Aspartate + GlcNAc-(1->4)-MurNAc(oyl-L-Ala-gamma-D-iGln-L-Lys-D-Ala-D-Ala)-diphosphoundecaprenol <=> ADP + Phosphate + H+ + N-acetylmuramoyl-L-alanyl-D-isoglutaminyl-N-(beta-D-asparatyl)-L-lysyl-D-alanyl-D-alanine-diphosphoundecaprenyl-N-acetylglucosamine | EC 6.3.1.12; dG'0 -6.1 +/- 0.5 kcal/mol (eQuilibrator)
10. rxn21649 | RXN-11338.c | ATP + NH3 + N-acetylmuramoyl-L-alanyl-D-isoglutaminyl-N-(beta-D-asparatyl)-L-lysyl-D-alanyl-D-alanine-diphosphoundecaprenyl-N-acetylglucosamine <=> PPi + AMP + H+ + N-acetylmuramoyl-L-alanyl-D-isoglutaminyl-N-(beta-D-asparaginyl)-L-lysyl-D-alanyl-D-alanine-diphosphoundecaprenyl-N-acetylglucosamine | EC 6.3.1.-; dG'0 -5.0 +/- 0.6 kcal/mol (eQuilibrator)
11. rxn21662 | RXN-11350.c | 2 N-acetylmuramoyl-L-alanyl-D-isoglutaminyl-N-(beta-D-asparaginyl)-L-lysyl-D-alanyl-D-alanine-diphosphoundecaprenyl-N-acetylglucosamine <=> H+ + Bactoprenyl diphosphate + a peptidoglycan dimer (E. faeciums) | EC 2.4.1.129
12. rxn17510 | Peptidoglycan glycosyltransferase | Bactoprenyl diphosphate => GlcNAc-(1->4)-MurNAc(oyl-L-Ala-gamma-D-Glu-L-Lys-D-Ala-D-Ala)-diphosphoundecaprenol | EC 2.4.1.129
13. rxn42156 | unnamed reaction | (nothing) => L-Glutamate | EC 5.1.1.3; dG'0 -164.1 +/- 0.8 kcal/mol (Group contribution)
14. rxn00193 | glutamate racemase | L-Glutamate <=> D-Glutamate | EC 5.1.1.3; dG'0 -0.0 +/- 0.0 kcal/mol (openTECR)
15. rxn00851 | D-alanine:D-alanine ligase (ADP-forming) | ATP + 2 D-Alanine <=> ADP + Phosphate + H+ + Ala-Ala | EC 6.3.2.4
16. rxn03141 | UDP-N-acetylmuramoyl-L-alanyl-D-glutamyl-L-lysine:alanyl-D-alanine | ATP + Ala-Ala + UDP-N-acetylmuramoyl-L-alanyl-gamma-D-glutamyl-L-lysine <=> ADP + Phosphate + H+ + UDPMurAc(oyl-L-Ala-D-gamma-Glu-L-Lys-D-Ala-D-Ala) | EC 6.3.2.10; dG'0 -5.0 +/- 0.5 kcal/mol (eQuilibrator)
17. rxn25274 | phospho-N-acetylmuramoyl-pentapeptide-transferase | UDPMurAc(oyl-L-Ala-D-gamma-Glu-L-Lys-D-Ala-D-Ala) + di-trans,poly-cis-Undecaprenyl phosphate <=> UMP + N-acetylmuramoyl-L-alanyl-gamma-D-glutamyl-L-lysyl- D-alanyl-D-alanine-diphosphoundecaprenol | EC 2.7.8.13
18. rxn02010 | UDP-N-acetylmuramoyl-L-alanyl-D-glutamate:L-lysine ligase | ATP + L-Lysine + UDP-N-acetylmuramoyl-L-alanyl-D-glutamate <=> ADP + Phosphate + H+ + UDP-N-acetylmuramoyl-L-alanyl-gamma-D-glutamyl-L-lysine | EC 6.3.2.7; dG'0 -4.3 +/- 0.6 kcal/mol (eQuilibrator)
19. rxn21663 | RXN-11351.c | 3 H2O + 2 a peptidoglycan dimer (E. faeciums) <=> 4 D-Alanine + Bactoprenyl diphosphate + a peptidoglycan with D,D cross-link (E. faecium) | EC 3.4.16.4
20. rxn45479 | unnamed reaction | 2 a peptidoglycan dimer (E. faeciums) <=> D-Alanine + a peptidoglycan with D,D cross-link (E. faecium)

Classes: Antibiotic Resistance; Peptidoglycan Biosynthesis; Detoxification; Cell Wall Biosynthesis; Cell Structure Biosynthesis

Contains: peptidoglycan cross-bridge biosynthesis II (E. faecium); UDP-N-acetylmuramoyl-pentapeptide biosynthesis II (lysine-containing)